CCW22 (SGD:S000002541)
Organism: Saccharomyces cerevisiae S288C
Type: Gene Ontology causal activity model

Annotated activities:
- CCW22 has no recorded biological process [GO_REF:0000015]
- CCW22 has no recorded molecular function [GO_REF:0000015]
Other statements:
- CCW22 (located in fungal-type cell wall) [PMID 10383953]